Set: MOLAS_ROOT_WHITE-LIGHT/RED-LIGHT/DARKGROWN_UP
Species: Arabidopsis thaliana
Database: PlantGSEA
Description: Up-regulated in both in comparison of gene expression profiles from roots grown in continuous white light with roots of seedlings exposed to 1 h of  red light relative to dark-grown roots (Table 2 PubmedID:16908503)
Collection: Literature

Genes (12):
ABCI20 ABCI21 AT3G45160 BBX29 ELF4 HSFA6B HY5 KAT5 RAP2.6 RUP1 SPA1 UGT84A2
